Pathway figure: Dietary fiber regulates bone metabolism through parathyroid hormone (PTH)
Paper: Dietary fiber derived short-chain fatty acids as a critical driver of the gut–bone axis in animal bone health: A review. Zeshan Zulfiqar, et al. Anim Nutr. 2025 Sep;22(NA). PMC12391820, F6
Automatic matches of the figure's words to Homo sapiens gene names (unchecked): PTH, WNT10B, CD4, CCL20

Caption: Dietary fiber regulates bone metabolism through parathyroid hormone (PTH). Intermittent administration of PTH activates immune cell signaling pathways, which in turn enhances bone formation. In contrast, continuous PTH administration has the opposite effect. Short-chain fatty acids bind to G protein-coupled receptor 43 (GPR43) on the surface of dendritic cells, stimulating the development of regulatory T cells (Tregs). Tregs exhibit anti-inflammatory properties and promote the differentiation of bone marrow mesenchymal stem cells (BMSCs) into osteoblasts (OBs) via the Wnt10b signaling pathway. Conversely, T helper 17 (Th17) cells and pro-inflammatory cytokines stimulate osteoclastogenesis, leading to bone resorption. PTH interacts with osteoblast progenitors, initiating the cyclic adenosine monophosphate - protein kinase A (cAMP-PKA) signaling cascade. This cascade upregulates transcription factors such as cAMP response element-binding protein (CREB) and c-FOS, thereby enhancing the activity of bone cells and promoting bone formation. PTH = parathyroid hormone; SFB = sulfate filamented bacteria; CREB = cAMP response element binding protein; cFOS = cellular pro-oncogene FOS; OB = osteoblast; OC = osteoclast; GPR43 = G-coupled protein receptor 43; BMSC = bone marrow mesenchymal stromal cells; RANKL = receptor activator of nuclear factor kappa-B; TNF-α = tumor necrosis factor- α; OPG = osteoprotegerin; CCL20 = chemokine (C–C motif) ligand 20; WNT10b = wingless-related integration site 10b
